MNXR206437: reaction in the MetaNetX namespace

Reaction: propranolol (MNXM1368122) [side 1] = propranolol (MNXM1368122) [side 2]
Mass and charge balanced. Transport between compartments.
Compounds:
- propranolol (MNXM1368122; chebi:8499), C16H21NO2, charge 0, SMILES CC(C)NCC(O)COC1=C2C=CC=CC2=CC=C1

The same reaction in each source database:
- VMH PROPLte: Propranolol [cytosol] => Propranolol [extracellular]
- VMH PROPLtepp: Propranolol [cytosol] => Propranolol [periplasm]
- VMH PROPLtex: Propranolol [extracellular] => Propranolol [periplasm]
